Pathway: betaine biosynthesis via choline pathway
Organism: Homo sapiens (Human)

Class: Amine and polyamine biosynthesis

Sub-pathway: betaine aldehyde from choline (cytochrome c reductase route)
Step 1 of 1: Choline dehydrogenase, mitochondrial, gene CHDH, UniProt Q8NE62, EC 1.1.99.1
  choline + A => betaine aldehyde + AH2 [RHEA:17433]
  Cofactors: FAD
  Location: Mitochondrion inner membrane. Mitochondrion outer membrane

Sub-pathway: betaine from betaine aldehyde
Step 1 of 1: Alpha-aminoadipic semialdehyde dehydrogenase, gene ALDH7A1, UniProt P49419, EC 1.2.1.31, 1.2.1.3, 1.2.1.8
  (S)-2-amino-6-oxohexanoate + NAD(+) + H2O => L-2-aminoadipate + NADH + 2 H(+) [RHEA:12308] PMID:16491085, PMID:20207735, PMID:20554659, PMID:31302938, PMID:31652343, PMID:38604394
  nonanal + NAD(+) + H2O => nonanoate + NADH + 2 H(+) [RHEA:69759] PMID:20207735
  betaine aldehyde + NAD(+) + H2O => glycine betaine + NADH + 2 H(+) [RHEA:15305] PMID:20207735
  an aldehyde + NAD(+) + H2O => a carboxylate + NADH + 2 H(+) [RHEA:16185] PMID:40233740, PMID:20207735
  hexanal + NAD(+) + H2O => hexanoate + NADH + 2 H(+) [RHEA:67276] PMID:20207735, PMID:21338592
  octanal + NAD(+) + H2O => octanoate + NADH + 2 H(+) [RHEA:44100] PMID:20207735, PMID:21338592
  (E)-non-2-enal + NAD(+) + H2O => (E)-non-2-enoate + NADH + 2 H(+) [RHEA:69767] PMID:20207735
  (E)-4-hydroxynon-2-enal + NAD(+) + H2O => (E)-4-hydroxynon-2-enoate + NADH + 2 H(+) [RHEA:67248] PMID:21338592, PMID:40233740
  malonaldehyde + NAD(+) + H2O => 3-oxopropanoate + NADH + 2 H(+) [RHEA:67252] PMID:40233740
  Regulation: Inhibited by 4-diethylaminobenzaldehyde (DEAB); inhibition is irreversible via formation of a stable covalent acyl-enzyme stalled intermediate.
  Location: [Isoform 1]: Mitochondrion. [Isoform 2]: Cytoplasm, cytosol. Cell membrane. Golgi apparatus membrane. Nucleus
  Function: Aldehyde dehydrogenase enzyme that mediates important protective effects (PubMed:16491085, PubMed:20207735, PubMed:20554659, PubMed:21338592, PubMed:25554827, PubMed:31302938, PubMed:31652343, PubMed:38604394, PubMed:40233740). Protects cells from oxidative stress by metabolizing a number of lipid peroxidation-derived aldehydes (PubMed:16491085, PubMed:20207735, PubMed:21338592, PubMed:40233740). Involved in cellular defense against hyperosmotic stress by metabolizing betaine aldehyde to betaine, an important cellular osmolyte and methyl donor (PubMed:20207735).
  Function: [Isoform 1]: Involved in lysine catabolism in the brain by mediating the conversion of L-aminoadipate-semialdehyde ((S)-2-amino-6-oxohexanoate) to L-2-aminoadipate.
  Function: [Isoform 2]: Acts as a key inhibitor of ferroptosis both by generating membrane NADH and decreasing the level of reactive aldehydes (PubMed:40233740). Recruited to plasma membrane in response to ferroptotic stress and phosphorylation by AMPK, generating membrane NADH to support AIFM2/FSP1 activity, an essential ferroptosis suppressor protein (PubMed:40233740). Also directly inhibits ferroptosis by decreasing lipid peroxidation via consumption of reactive aldehydes, such as 4-hydroxynonenal (4-HNE) and malonaldehyde (PubMed:40233740). Also acts as a regulator of cellular energy homeostasis in response to cellular energy stress, such as starvation and hypoxia, by inhibiting COPI-mediated intracellular transport, thereby reducing cellular energy consumption (PubMed:31492851).
  Evidence for the pathway: experimental (PMID:16491085, PMID:20207735)
